4-hydroxy-5-phenyl-1,3-oxazaperhydroin-2-one
Homo sapiens, Comparative Toxicogenomics Database, MeSH C438109

Effects on cell and tissue processes:
- [[[Felbamate results in increased xenobiotic metabolic process] which results in increased oxidation of SCH 54388] which results in increased chemical synthesis of 3-carbamoyl-2-phenylpropionaldehyde] which results in increased chemical synthesis of 4-hydroxy-5-phenyl-1,3-oxazaperhydroin-2-one, in Liver (PMID 35786679)
